Fine-tuning tumor- and allo-immunity: advances in the use of immune checkpoint inhibitors in kidney transplant recipients
Fine-tuning tumor- and allo-immunity: advances in the use of immune checkpoint inhibitors in kidney transplant recipients. Tess Van Meerhaeghe, et al. Clin Kidney J. 2024 Apr;17(4):sfae061. PMC11008728, F2

Potential mechanisms involved in kidney allograft rejection in the context of ICI. (1) Reactivation of alloreactive quiescent T cells by blocking the PD-1/PD-L1 pathway. (2) Cross-reactivity between tumoral neoantigens and kidney allograft antigens. (3) Systemic inflammation can cause overactivation of the immune system, with off-target effects and potential activation of dormant alloreactive T cells. (4) CTLA-4 expressed on Tregs interacts with co-stimulatory molecules CD80/86 preventing APCs from effectively stimulating effector T cells. CTLA-4 can also directly interact with CD80/86 expressed on effector T cells. PD-1 on Treg prevents alloreactive B cells from stimulating other T cells and can inhibit directly T effector cells expressing PD-L1. Blocking both pathways leads to loss of regulatory T cells function and activation of host alloimmune responses.

Candidate Homo sapiens genes, from OCR of the figure and alias matching: CXCL10, CXCL11, CXCL9, CD80, APC
